3,4-dichlorotoluene degradation (MetaCyc pathway; reactions matched in BKMS-react)

- carboxymethylenebutenolidase (EC 3.1.1.45) [Saccharomyces cerevisiae S288C YDL086W; Escherichia coli K-12 ysgA]; no enzyme assigned: cis-5-chloro-2-methyldienelactone + H2O = 5-chloro-2-methylmaleylacetate
   note: natural substrates
   ids: MetaCyc RXN-10104; BRENDA BS364266
- chlorobenzene dioxygenase (EC 1.14.12.26): 3,4-dichlorotoluene + dioxygen + NADH + H+ = (1R,2S)-3,4-dichloro-6-methylcyclohexa-3,5-diene-1,2-diol + NAD+
   note: natural substrates
   ids: MetaCyc RXN-10092
- no enzyme assigned: 3,4-dichloro-6-methylcatechol + dioxygen = 2,3-dichloro-5-methyl-muconate + H+
   note: natural substrates
   ids: MetaCyc RXN-10098
- Chloromuconate cycloisomerase (EC 5.5.1.7): 2-chloro-2-(2-chloro-4-methyl-5-oxofuran-2-yl)acetate = 2,3-dichloro-5-methyl-muconate + H+
   note: natural substrates
   ids: MetaCyc RXN-10103
- no enzyme assigned: 2-chloro-2-(2-chloro-4-methyl-5-oxofuran-2-yl)acetate = 5-chloro-2-methyl-dienelactone + chloride + H+
   note: natural substrates
   ids: MetaCyc RXN-17088
- chlorobenzene dihydrodiol dehydrogenase (EC 1.3.1.119): (1R,2S)-3,4-dichloro-6-methylcyclohexa-3,5-diene-1,2-diol + NAD+ = 3,4-dichloro-6-methylcatechol + NADH + H+
   note: natural substrates
   ids: MetaCyc RXN-10095
Gene names in square brackets are Swiss-Prot proteins with that EC number.